Ortholog: Drexlerviridae DNA methyltransferase
KEGG ortholog K27913

## Functional classification
KEGG Orthology (KO) > Not Included in Pathway or Brite > Unclassified: genetic information processing > Viral proteins
